spinasterol
Homo sapiens, Comparative Toxicogenomics Database, MeSH C031312

Spinasterol results in increased expression of mRNA:
- BAX, TP53 (PMID 29143969)

Spinasterol analog results in decreased expression of mRNA:
- CCL17, CCL22 (PMID 39662716)

Spinasterol results in decreased expression of mRNA:
- CDK4, CDK6 (PMID 29143969)

Effects on cell and tissue processes:
- spinasterol results in increased negative regulation of G0 to G1 transition, in MCF-7 Cells (PMID 29143969)
- spinasterol results in increased positive regulation of apoptotic process, in MCF-7 Cells (PMID 29143969)
- spinasterol results in increased positive regulation of apoptotic process, in Ovary, Cell Line, Tumor (PMID 29143969)
